A KEGG reference pathway (all organisms)

[Interactions and regulation]
Key: -> activation, -| inhibition, => induced expression, =| repressed expression, --- binding, -+- dissociation, ..> indirect effect, -/- lost interaction, ... state change.
Triiodothyronine -| PRKAA/PRKAB/PRKAG (indirect effect)
PRKAA/PRKAB/PRKAG -| L-Noradrenaline (indirect effect)
L-Noradrenaline -> ADRB3
ADRB3 -> GNAS
GNAS -> ADCY1 group (ADCY1, ADCY2, ADCY3, ADCY4, ADCY5, ADCY6, ADCY7, ADCY8, ADCY9, ADCY10)
ADCY1 group -> 3',5'-Cyclic AMP
3',5'-Cyclic AMP -> PKA
PKA -> PLIN1; LIPE; CREB1/CREB3/CREB5; KDM3; MAP3K5 (phosphorylation)
MAP3K5 -> MAP2K3 (phosphorylation)
MAP2K3 -> P38 (phosphorylation)
P38 -> PPARGC1A; ATF2 (phosphorylation)
PPARGC1A => UCP1
ATF2 => PPARGC1A; FGF21; ZNF516; UCP1
ZNF516 --- KDM1A
KDM3 --- SMARCA2_4 group (SMARCA2_4, SMARCB1, SMARCC, SMARCD, SMARCE1, ACTB_G1, ACTL6A, ACTL6B, ARID1, DPF1_3); NR1C3
KDM3 => UCP1
SMARCA2_4 group --- NR1C3
CREB1/CREB3/CREB5 => ZNF516; UCP1
PLIN1 ..> LIPE
Anandamide -> CNR1
CNR1 -| ADCY1 group
2-Arachidonoylglycerol -> CNR1
PRDM16 --- ZNF516; KDM1A
Nicotine -| PRKAA/PRKAB/PRKAG (indirect effect)
Estradiol-17beta -| PRKAA/PRKAB/PRKAG (indirect effect)
GCG -| PRKAA/PRKAB/PRKAG (indirect effect)
BMP8 -| PRKAA/PRKAB/PRKAG (indirect effect)
Fatty acid -> UCP1
FGF21 -> FGFR1
FGFR1 -> FRS2
FRS2 -> GRB2
GRB2 -> SOS
SOS -> HRAS/KRAS/NRAS
HRAS/KRAS/NRAS -> RPS6KA (indirect effect)
RPS6KA -| TSC1/TSC2 (phosphorylation)
TSC1/TSC2 -| RHEB
RHEB -> RAPTOR; MTOR; MLST8
MTOR --- MLST8
MTOR -> RPS6KB (phosphorylation)
RPS6KB -> RP-S6e (phosphorylation)
RP-S6e => UCP1; FGF21
RAPTOR --- MTOR
KLB --- FGFR1
NPR1 -> 3',5'-Cyclic GMP
3',5'-Cyclic GMP -> PRKG1/PRKG2
PRKG1/PRKG2 -> PLIN1; LIPE; P38 (phosphorylation)
AKT1S1 -| RAPTOR; MTOR

[Orthologs on the map]
succinate dehydrogenase (ubiquinone) flavoprotein subunit (SDHA, SDH1, K00234) [EC 1.3.5.1]: human SDHA; budding yeast SDH9, SDH1
succinate dehydrogenase (ubiquinone) iron-sulfur subunit (SDHB, SDH2, K00235) [EC 1.3.5.1]: human SDHB; budding yeast SDH2
succinate dehydrogenase (ubiquinone) cytochrome b560 subunit (SDHC, SDH3, K00236): human SDHC; budding yeast SDH3, SHH3
succinate dehydrogenase (ubiquinone) membrane anchor subunit (SDHD, SDH4, K00237): human SDHD; budding yeast SDH4, SHH4
ubiquinol-cytochrome c reductase iron-sulfur subunit (UQCRFS1, RIP1, K00411) [EC 7.1.1.8]: human UQCRFS1; budding yeast RIP1
ubiquinol-cytochrome c reductase cytochrome b subunit (CYTB, petB, K00412): human MT-CYB; budding yeast COB, BI2, BI3, BI4
ubiquinol-cytochrome c reductase cytochrome c1 subunit (CYC1, CYT1, K00413): human CYC1; budding yeast CYT1
ubiquinol-cytochrome c reductase core subunit 1 (QCR1, UQCRC1, K00414): human UQCRC1; budding yeast COR1
ubiquinol-cytochrome c reductase core subunit 2 (QCR2, UQCRC2, K00415): human UQCRC2; budding yeast QCR2
ubiquinol-cytochrome c reductase subunit 6 (QCR6, UQCRH, K00416): human UQCRHL, UQCRH; budding yeast QCR6
ubiquinol-cytochrome c reductase subunit 7 (QCR7, UQCRB, K00417): human UQCRB; budding yeast QCR7
ubiquinol-cytochrome c reductase subunit 8 (QCR8, UQCRQ, K00418): human UQCRQ; budding yeast QCR8
ubiquinol-cytochrome c reductase subunit 9 (QCR9, UCRC, K00419): human UQCR10; budding yeast QCR9
ubiquinol-cytochrome c reductase subunit 10 (QCR10, UQCR, K00420): human UQCR11; budding yeast QCR10
acylglycerol lipase (MGLL, K01054) [EC 3.1.1.23]: human MGLL; budding yeast YJU3
long-chain-fatty-acid---CoA ligase (ACSL, fadD, K01897) [EC 6.2.1.3]: human ACSL1, ACSL3, ACSL4, ACSL6, ACSL5; budding yeast FAA2, FAA3, FAA4, FAA1; E. coli fadD
F-type H+-transporting ATPase subunit 8 (ATPeF08, MTATP8, K02125): human MT-ATP8; budding yeast ATP8
F-type H+-transporting ATPase subunit a (ATPeF0A, MTATP6, K02126): human MT-ATP6; budding yeast ATP6
F-type H+-transporting ATPase subunit b (ATPeF0B, ATP5F1, K02127): human ATP5PB; budding yeast ATP4
F-type H+-transporting ATPase subunit c (ATPeF0C, ATP5G, K02128): human ATP5MC1, ATP5MC2, ATP5MC3; budding yeast OLI1
F-type H+-transporting ATPase subunit e (ATPeF0E, ATP5I, K02129): human ATP5ME
F-type H+-transporting ATPase subunit f (ATPeF0F, ATP5J2, K02130): human 124901481, ATP5MF
F-type H+-transporting ATPase subunit 6 (ATPeF0F6, ATP5J, K02131): human ATP5PF
F-type H+-transporting ATPase subunit alpha (ATPeF1A, ATP5A1, K02132): human ATP5F1A; budding yeast ATP1
F-type H+-transporting ATPase subunit beta (ATPeF1B, ATP5B, K02133) [EC 7.1.2.2]: human ATP5F1B; budding yeast ATP2
F-type H+-transporting ATPase subunit delta (ATPeF1D, ATP5D, K02134): human ATP5F1D; budding yeast ATP16
F-type H+-transporting ATPase subunit epsilon (ATPeF1E, ATP5E, K02135): human ATP5F1E; budding yeast ATP15
F-type H+-transporting ATPase subunit gamma (ATPeF1G, ATP5C1, K02136): human ATP5F1C; budding yeast ATP3
F-type H+-transporting ATPase subunit O (ATPeF0O, ATP5O, K02137): human ATP5PO; budding yeast ATP5
F-type H+-transporting ATPase subunit d (ATPeF0D, ATP5H, K02138): human ATP5PD; budding yeast ATP7
F-type H+-transporting ATPase subunit g (ATPeFG, ATP5L, K02140): human ATP5MG, ATP5MGL; budding yeast ATP20
cytochrome c oxidase subunit 1 (COX1, K02256) [EC 7.1.1.9]: human MT-CO1; budding yeast COX1, AI4, AI5_ALPHA
heme o synthase (COX10, ctaB, K02257) [EC 2.5.1.141]: human COX10; budding yeast COX10; E. coli cyoE
cytochrome c oxidase assembly protein subunit 11 (COX11, ctaG, K02258): human COX11; budding yeast COX11
heme a synthase (COX15, ctaA, K02259) [EC 1.17.99.9]: human COX15; budding yeast COX15
cytochrome c oxidase assembly protein subunit 17 (COX17, K02260): human COX17; budding yeast COX17
cytochrome c oxidase subunit 2 (COX2, K02261): human MT-CO2; budding yeast COX2
cytochrome c oxidase subunit 3 (COX3, K02262): human MT-CO3; budding yeast COX3
cytochrome c oxidase subunit 4 (COX4, K02263): human COX4I1, COX4I2; budding yeast COX5B, COX5A
cytochrome c oxidase subunit 5a (COX5A, K02264): human COX5A; budding yeast COX6
cytochrome c oxidase subunit 5b (COX5B, K02265): human COX5B; budding yeast COX4
cytochrome c oxidase subunit 6a (COX6A, K02266): human COX6A1, COX6A2; budding yeast COX13
cytochrome c oxidase subunit 6b (COX6B, K02267): human COX6B2, COX6B1; budding yeast COX12
cytochrome c oxidase subunit 6c (COX6C, K02268): human COX6C
cytochrome c oxidase subunit 7a (COX7A, K02270): human COX7A1, COX7A2, COX7A2L
cytochrome c oxidase subunit 7b (COX7B, K02271): human COX7B, COX7B2
cytochrome c oxidase subunit 7c (COX7C, K02272): human COX7C; budding yeast COX8
cytochrome c oxidase subunit 8 (COX8, K02273): human COX8A, COX8C
GTPase HRas (HRAS, K02833): human HRAS
small subunit ribosomal protein S6e (RP-S6e, RPS6, K02991): human RPS6; budding yeast RPS6B, RPS6A
son of sevenless (SOS, K03099): human SOS1, SOS2; budding yeast CDC25
NADH-ubiquinone oxidoreductase chain 1 (ND1, K03878) [EC 7.1.1.2]: human MT-ND1
NADH-ubiquinone oxidoreductase chain 2 (ND2, K03879) [EC 7.1.1.2]: human MT-ND2
NADH-ubiquinone oxidoreductase chain 3 (ND3, K03880) [EC 7.1.1.2]: human MT-ND3
NADH-ubiquinone oxidoreductase chain 4 (ND4, K03881) [EC 7.1.1.2]: human MT-ND4
NADH-ubiquinone oxidoreductase chain 4L (ND4L, K03882) [EC 7.1.1.2]: human MT-ND4L
NADH-ubiquinone oxidoreductase chain 5 (ND5, K03883) [EC 7.1.1.2]: human MT-ND5
NADH-ubiquinone oxidoreductase chain 6 (ND6, K03884) [EC 7.1.1.2]: human MT-ND6
NADH dehydrogenase (ubiquinone) Fe-S protein 1 (NDUFS1, K03934) [EC 7.1.1.2]: human NDUFS1
NADH dehydrogenase (ubiquinone) Fe-S protein 2 (NDUFS2, K03935) [EC 7.1.1.2]: human NDUFS2
NADH dehydrogenase (ubiquinone) Fe-S protein 3 (NDUFS3, K03936) [EC 7.1.1.2]: human NDUFS3
NADH dehydrogenase (ubiquinone) Fe-S protein 4 (NDUFS4, K03937): human NDUFS4
NADH dehydrogenase (ubiquinone) Fe-S protein 5 (NDUFS5, K03938): human NDUFS5
NADH dehydrogenase (ubiquinone) Fe-S protein 6 (NDUFS6, K03939): human NDUFS6
NADH dehydrogenase (ubiquinone) Fe-S protein 7 (NDUFS7, K03940) [EC 7.1.1.2]: human NDUFS7
NADH dehydrogenase (ubiquinone) Fe-S protein 8 (NDUFS8, K03941) [EC 7.1.1.2]: human NDUFS8
NADH dehydrogenase (ubiquinone) flavoprotein 1 (NDUFV1, K03942) [EC 7.1.1.2]: human NDUFV1
NADH dehydrogenase (ubiquinone) flavoprotein 2 (NDUFV2, K03943) [EC 7.1.1.2]: human NDUFV2
NADH dehydrogenase (ubiquinone) flavoprotein 3 (NDUFV3, K03944): human NDUFV3
NADH dehydrogenase (ubiquinone) 1 alpha subcomplex subunit 1 (NDUFA1, K03945): human NDUFA1
NADH dehydrogenase (ubiquinone) 1 alpha subcomplex subunit 2 (NDUFA2, K03946): human NDUFA2
NADH dehydrogenase (ubiquinone) 1 alpha subcomplex subunit 3 (NDUFA3, K03947): human NDUFA3
NADH dehydrogenase (ubiquinone) 1 alpha subcomplex subunit 4 (NDUFA4, K03948): human 107984365, COXFA4, COXFA4L2
NADH dehydrogenase (ubiquinone) 1 alpha subcomplex subunit 5 (NDUFA5, K03949): human NDUFA5
NADH dehydrogenase (ubiquinone) 1 alpha subcomplex subunit 6 (NDUFA6, K03950): human NDUFA6
NADH dehydrogenase (ubiquinone) 1 alpha subcomplex subunit 7 (NDUFA7, K03951): human NDUFA7
NADH dehydrogenase (ubiquinone) 1 alpha subcomplex subunit 8 (NDUFA8, K03952): human NDUFA8
NADH dehydrogenase (ubiquinone) 1 alpha subcomplex subunit 9 (NDUFA9, K03953): human NDUFA9
NADH dehydrogenase (ubiquinone) 1 alpha subcomplex subunit 10 (NDUFA10, K03954): human NDUFA10
NADH dehydrogenase (ubiquinone) 1 alpha/beta subcomplex 1, acyl-carrier protein (NDUFAB1, K03955): human NDUFAB1; budding yeast ACP1
NADH dehydrogenase (ubiquinone) 1 alpha subcomplex subunit 11 (NDUFA11, K03956): human NDUFA11
NADH dehydrogenase (ubiquinone) 1 beta subcomplex subunit 1 (NDUFB1, K03957): human NDUFB1
NADH dehydrogenase (ubiquinone) 1 beta subcomplex subunit 2 (NDUFB2, K03958): human NDUFB2
NADH dehydrogenase (ubiquinone) 1 beta subcomplex subunit 3 (NDUFB3, K03959): human NDUFB3
NADH dehydrogenase (ubiquinone) 1 beta subcomplex subunit 4 (NDUFB4, K03960): human NDUFB4
NADH dehydrogenase (ubiquinone) 1 beta subcomplex subunit 5 (NDUFB5, K03961): human NDUFB5
NADH dehydrogenase (ubiquinone) 1 beta subcomplex subunit 6 (NDUFB6, K03962): human NDUFB6
NADH dehydrogenase (ubiquinone) 1 beta subcomplex subunit 7 (NDUFB7, K03963): human NDUFB7
NADH dehydrogenase (ubiquinone) 1 beta subcomplex subunit 8 (NDUFB8, K03964): human NDUFB8
NADH dehydrogenase (ubiquinone) 1 beta subcomplex subunit 9 (NDUFB9, K03965): human NDUFB9
NADH dehydrogenase (ubiquinone) 1 beta subcomplex subunit 10 (NDUFB10, K03966): human NDUFB10
NADH dehydrogenase (ubiquinone) 1 subunit C1 (NDUFC1, K03967): human NDUFC1
NADH dehydrogenase (ubiquinone) 1 subunit C2 (NDUFC2, K03968): human NDUFC2-KCTD14, NDUFC2
adrenergic receptor beta-3 (ADRB3, K04143): human ADRB3
cannabinoid receptor 1 (CNR1, K04277): human CNR1
protein kinase A (PKA, K04345) [EC 2.7.11.11]: human PRKACA, PRKACB, PRKACG, PRKX; budding yeast TPK1, TPK3, TPK2
fibroblast growth factor receptor 1 (FGFR1, CD331, K04362) [EC 2.7.10.1]: human FGFR1
growth factor receptor-bound protein 2 (GRB2, K04364): human GRB2
ribosomal protein S6 kinase alpha-1/2/3/6 (RPS6KA, K04373) [EC 2.7.11.1]: human RPS6KA6, RPS6KA1, RPS6KA2, RPS6KA3
mitogen-activated protein kinase kinase kinase 5 (MAP3K5, ASK1, K04426) [EC 2.7.11.25]: human MAP3K5
mitogen-activated protein kinase kinase 3 (MAP2K3, MKK3, K04432) [EC 2.7.12.2]: human MAP2K3
p38 MAP kinase (P38, K04441) [EC 2.7.11.24]: human MAPK14, MAPK11, MAPK13, MAPK12; budding yeast HOG1
cyclic AMP-dependent transcription factor ATF-2 (ATF2, CREBP1, K04450): human ATF2
guanine nucleotide-binding protein G(s) subunit alpha (GNAS, K04632): human GNAS
ribosomal protein S6 kinase beta (RPS6KB, K04688) [EC 2.7.11.1]: human RPS6KB1, RPS6KB2
glucagon (GCG, K05259): human GCG
actin beta/gamma 1 (ACTB_G1, K05692): human ACTB, ACTG1
cyclic AMP-responsive element-binding protein 1 (CREB1, K05870): human CREB1
hormone-sensitive lipase (LIPE, HSL, K07188) [EC 3.1.1.79]: human LIPE
5'-AMP-activated protein kinase, catalytic alpha subunit (PRKAA, AMPK, K07198) [EC 2.7.11.31]: human PRKAA1, PRKAA2
5'-AMP-activated protein kinase, regulatory beta subunit (PRKAB, K07199): human PRKAB1, PRKAB2
5'-AMP-activated protein kinase, regulatory gamma subunit (PRKAG, K07200): human PRKAG2, PRKAG3, PRKAG1; budding yeast SNF4
alpha peroxisome proliferator-activated receptor gamma coactivator 1-alpha (PPARGC1A, PGC1A, K07202): human PPARGC1A
serine/threonine-protein kinase mTOR (MTOR, FRAP, K07203) [EC 2.7.11.1]: human MTOR; budding yeast TOR1, TOR2
regulatory associated protein of mTOR (RAPTOR, K07204): human RPTOR; budding yeast KOG1
tuberous sclerosis 1 (TSC1, K07206): human TSC1
tuberous sclerosis 2 (TSC2, K07207): human TSC2
Ras homolog enriched in brain (RHEB, K07208): human RHEB; budding yeast RHB1
cGMP-dependent protein kinase 1 (PRKG1, K07376) [EC 2.7.11.12]: human PRKG1, PRKG2
GTPase KRas (KRAS, KRAS2, K07827): human KRAS; budding yeast RAS2, RAS1
GTPase NRas (NRAS, K07828): human NRAS
adenylate cyclase 1 (ADCY1, K08041) [EC 4.6.1.1]: human ADCY1
adenylate cyclase 2 (ADCY2, K08042) [EC 4.6.1.1]: human ADCY2
adenylate cyclase 3 (ADCY3, K08043) [EC 4.6.1.1]: human ADCY3
adenylate cyclase 4 (ADCY4, K08044) [EC 4.6.1.1]: human ADCY4
adenylate cyclase 5 (ADCY5, K08045) [EC 4.6.1.1]: human ADCY5
adenylate cyclase 6 (ADCY6, K08046) [EC 4.6.1.1]: human ADCY6
adenylate cyclase 7 (ADCY7, K08047) [EC 4.6.1.1]: human ADCY7
adenylate cyclase 8 (ADCY8, K08048) [EC 4.6.1.1]: human ADCY8
adenylate cyclase 9 (ADCY9, K08049) [EC 4.6.1.1]: human ADCY9
target of rapamycin complex subunit LST8 (MLST8, GBL, K08266): human MLST8; budding yeast LST8
peroxisome proliferator-activated receptor gamma (NR1C3, PPARG, K08530): human PPARG
carnitine O-palmitoyltransferase 1, liver isoform (CPT1A, K08765) [EC 2.3.1.21]: human CPT1C, CPT1A, CPT1B
carnitine O-palmitoyltransferase 2 (CPT2, K08766) [EC 2.3.1.21]: human CPT2
perilipin-1 (PLIN1, K08768): human PLIN1
solute carrier family 25 (mitochondrial uncoupling protein), member 7 (UCP1, SLC25A7, K08769): human UCP1
NADH dehydrogenase [ubiquinone] 1 alpha subcomplex assembly factor 3 (NDUFAF3, K09008): human NDUFAF3
cyclic AMP-responsive element-binding protein 5 (CREB5, CREBPA, K09047): human CREB5
cyclic AMP-responsive element-binding protein 3 (CREB3, K09048): human CREB3, CREB3L4, CREB3L2, CREB3L3, CREB3L1
adenylate cyclase 10 (ADCY10, K11265) [EC 4.6.1.1]: human ADCY10
actin-like protein 6A (ACTL6A, INO80K, K11340): human ACTL6A
NADH dehydrogenase (ubiquinone) 1 beta subcomplex subunit 11 (NDUFB11, K11351): human NDUFB11
NADH dehydrogenase (ubiquinone) 1 alpha subcomplex subunit 12 (NDUFA12, K11352): human NDUFA12
NADH dehydrogenase (ubiquinone) 1 alpha subcomplex subunit 13 (NDUFA13, K11353): human NDUFA13
NAD-dependent protein deacetylase sirtuin 6 (SIRT6, SIR2L6, K11416) [EC 2.3.1.286]: human SIRT6
[histone H3]-N6,N6-dimethyl-L-lysine4 FAD-dependent demethylase (KDM1A, AOF2, K11450) [EC 1.14.99.66]: human KDM1A
SWI/SNF-related matrix-associated actin-dependent regulator of chromatin subfamily A member 2/4 (SMARCA2_4, K11647) [EC 5.6.2.-]: human SMARCA2, SMARCA4
SWI/SNF-related matrix-associated actin-dependent regulator of chromatin subfamily B member 1 (SMARCB1, SNF5, K11648): human SMARCB1; budding yeast SNF5
SWI/SNF-related matrix-associated actin-dependent regulator of chromatin subfamily C (SMARCC, K11649): human SMARCC1, SMARCC2
SWI/SNF-related matrix-associated actin-dependent regulator of chromatin subfamily D (SMARCD, K11650): human SMARCD1, SMARCD2, SMARCD3
SWI/SNF-related matrix-associated actin-dependent regulator of chromatin subfamily E member 1 (SMARCE1, K11651): human SMARCE1
actin-like protein 6B (ACTL6B, K11652): human ACTL6B
AT-rich interactive domain-containing protein 1 (ARID1, K11653): human ARID1B, ARID1A
atrial natriuretic peptide receptor 1 (NPR1, ANPRA, K12323) [EC 4.6.1.2]: human NPR1
natriuretic peptide A (NPPA, K12334): human NPPA
natriuretic peptide B (NPPB, K12335): human NPPB
fibroblast growth factor receptor substrate 2 (FRS2, K12461): human FRS2
solute carrier family 25 (mitochondrial carnitine/acylcarnitine transporter), member 20 (SLC25A20, CACT, K15109): human SLC25A29, SLC25A20; budding yeast CRC1
[histone H3]-dimethyl-L-lysine9 demethylase (KDM3, K15601) [EC 1.14.11.65]: human KDM3B, KDM3A
proline-rich AKT1 substrate 1 (AKT1S1, PRAS40, K16184): human AKT1S1
bone morphogenetic protein 8 (BMP8, K16622): human BMP8A, BMP8B
patatin-like phospholipase domain-containing protein 2 (PNPLA2, ATGL, K16816) [EC 3.1.1.3]: human PNPLA2
mitochondrial inner membrane protein COX18 (COX18, K17797): human COX18; budding yeast COX18
NADH dehydrogenase [ubiquinone] 1 alpha subcomplex assembly factor 1 (NDUFAF1, CIA30, K18159): human NDUFAF1
NADH dehydrogenase [ubiquinone] 1 alpha subcomplex assembly factor 2 (NDUFAF2, K18160): human NDUFAF2
NADH dehydrogenase [ubiquinone] 1 alpha subcomplex assembly factor 4 (NDUFAF4, K18161): human NDUFAF4
NADH dehydrogenase [ubiquinone] 1 alpha subcomplex assembly factor 5 (NDUFAF5, K18162) [EC 2.1.1.-]: human NDUFAF5
NADH dehydrogenase [ubiquinone] 1 alpha subcomplex assembly factor 6 (NDUFAF6, K18163): human NDUFAF6
NADH dehydrogenase [ubiquinone] 1 alpha subcomplex assembly factor 7 (NDUFAF7, K18164): human NDUFAF7
cytochrome c oxidase assembly factor 1 (COA1, K18173): human COA1; budding yeast COA1
cytochrome c oxidase assembly factor 3, animal type (CCDC56, COA3, K18175): human COA3
cytochrome c oxidase assembly factor 4 (COA4, K18177): human COA4; budding yeast COA4
cytochrome c oxidase assembly factor 5 (COA5, PET191, K18178): human COA5; budding yeast PET191
cytochrome c oxidase assembly factor 6 (COA6, K18179): human COA6; budding yeast COA6
cytochrome c oxidase assembly factor 7 (COA7, SELRC1, K18180): human COA7
cytochrome c oxidase assembly factor 14 (COX14, K18181): human COX14; budding yeast COX14
cytochrome c oxidase assembly protein subunit 16 (COX16, K18182): human COX16; budding yeast COX16
cytochrome c oxidase assembly protein subunit 19 (COX19, K18183): human COX19; budding yeast COX19
cytochrome c oxidase assembly protein subunit 20 (COX20, K18184): human COX20; budding yeast COX20
cGMP-dependent protein kinase 2 (PRKG2, K19477) [EC 2.7.11.12]: human PRKG2
carnitine O-palmitoyltransferase 1, muscle isoform (CPT1B, K19523) [EC 2.3.1.21]: human CPT1B
carnitine O-palmitoyltransferase 1, brain isoform (CPT1C, K19524) [EC 2.3.1.21]: human CPT1C
zinc finger protein neuro-d4/cer-d4 (DPF1_3, K22198): human DPF3, DPF1
beta-klotho (KLB, K22404): human KLB
[histone H3]-lysine9 N-methyltransferase (PRDM16, K22410) [EC 2.1.1.367]: human PRDM16
zinc finger protein 516 (ZNF516, K22411): human ZNF516
fibroblast growth factor 21 (FGF21, K22429): human FGF21
NADH dehydrogenase [ubiquinone] 1 alpha subcomplex assembly factor 8 (NDUFAF8, K24726): human NDUFAF8

[Compounds]
ATP (C00002)
NADH (C00004)
ADP (C00008)
CoA (C00010)
Acetyl-CoA (C00024)
Acyl-CoA (C00040)
H+ (C00080)
Glycerol (C00116)
Fatty acid (C00162)
Diacylglycerol (C00165)
L-Carnitine (C00318)
Triacylglycerol (C00422)
L-Noradrenaline (C00547)
3',5'-Cyclic AMP (C00575)
Nicotine (C00745)
3',5'-Cyclic GMP (C00942)
Estradiol-17beta (C00951)
FADH2 (C01352)
1-Acylglycerol (C01885)
O-Acylcarnitine (C02301)
Triiodothyronine (C02465)
Anandamide (C11695)
2-Arachidonoylglycerol (C13856)

The pathway described above: Thermogenesis
KEGG reference pathway map04714
Class: Organismal Systems > Environmental adaptation

Thermogenesis is essential for warm-blooded animals, ensuring normal cellular and physiological function under conditions of environmental challenge. Thermogenesis in brown and beige adipose tissue is mainly controlled by norepinephrine, which is released from sympathetic nervous system in response to cold or dietary stimuli. The mitochondrial uncoupling protein 1 (UCP1) is responsible for the process whereby chemical energy is converted into heat in these adipocytes. Activation of these adipocytes leads to an increase in calorie consumption and is expected to improve overweight conditions, providing a potential strategy for treating obesity and its related metabolic disorders.

[Network elements (human)]
ADRB3-UCP1 signaling pathway (N01688)
mitochondrial complex - UCP1 in Thermogenesis (N01691)

[Related pathways]
Citrate cycle (TCA cycle) (map00020)
Oxidative phosphorylation (map00190)
MAPK signaling pathway (map04010)
cGMP-PKG signaling pathway (map04022)
cAMP signaling pathway (map04024)
mTOR signaling pathway (map04150)
Regulation of lipolysis in adipocytes (map04923)

[Cross-references]
GO: 1990845

[References]
Inagaki T et al. Transcriptional and epigenetic control of brown and beige adipose cell fate and function. Nat Rev Mol Cell Biol 17:480-95 (2016) doi:10.1038/nrm.2016.62
Harms M and Seale P. Brown and beige fat: development, function and therapeutic potential. Nat Med 19:1252-63 (2013) doi:10.1038/nm.3361
Boon MR et al. Peripheral cannabinoid 1 receptor blockade activates brown adipose tissue and diminishes dyslipidemia and obesity. FASEB J 28:5361-75 (2014) doi:10.1096/fj.13-247643
Merlin J et al. Could burning fat start with a brite spark? Pharmacological and nutritional ways to promote thermogenesis. Mol Nutr Food Res 60:18-42 (2016) doi:10.1002/mnfr.201500251
van Dam AD et al. Regulation of brown fat by AMP-activated protein kinase. Trends Mol Med 21:571-9 (2015) doi:10.1016/j.molmed.2015.07.003
Kooijman S et al. Neuronal Control of Brown Fat Activity. Trends Endocrinol Metab 26:657-68 (2015) doi:10.1016/j.tem.2015.09.008
Contreras C et al. Traveling from the hypothalamus to the adipose tissue: The thermogenic pathway. Redox Biol 12:854-863 (2017) doi:10.1016/j.redox.2017.04.019
Fruhbeck G et al. Regulation of adipocyte lipolysis. Nutr Res Rev 27:63-93 (2014) doi:10.1017/S095442241400002X
Tansey JT et al. The central role of perilipin a in lipid metabolism and adipocyte lipolysis. IUBMB Life 56:379-85 (2004) doi:10.1080/15216540400009968
Collins S et al. Positive and negative control of Ucp1 gene transcription and the role of beta-adrenergic signaling networks. Int J Obes (Lond) 34 Suppl 1:S28-33 (2010) doi:10.1038/ijo.2010.180
Robidoux J et al. Selective activation of mitogen-activated protein (MAP) kinase kinase 3 and p38alpha MAP kinase is essential for cyclic AMP-dependent UCP1 expression in adipocytes. Mol Cell Biol 25:5466-79 (2005) doi:10.1128/MCB.25.13.5466-5479.2005
Hattori K et al. ASK1 signalling regulates brown and beige adipocyte function. Nat Commun 7:11158 (2016) doi:10.1038/ncomms11158
Abe Y et al. JMJD1A is a signal-sensing scaffold that regulates acute chromatin dynamics via SWI/SNF association for thermogenesis. Nat Commun 6:7052 (2015) doi:10.1038/ncomms8052
Dempersmier J et al. Cold-inducible Zfp516 activates UCP1 transcription to promote browning of white fat and development of brown fat. Mol Cell 57:235-46 (2015) doi:10.1016/j.molcel.2014.12.005
Sambeat A et al. LSD1 Interacts with Zfp516 to Promote UCP1 Transcription and Brown Fat Program. Cell Rep 15:2536-49 (2016) doi:10.1016/j.celrep.2016.05.019
Villarroya F et al. Transcriptional regulation of the uncoupling protein-1 gene. Biochimie 134:86-92 (2017) doi:10.1016/j.biochi.2016.09.017
Cao W et al. p38 mitogen-activated protein kinase is the central regulator of cyclic AMP-dependent transcription of the brown fat uncoupling protein 1 gene. Mol Cell Biol 24:3057-67 (2004) doi:10.1128/MCB.24.7.3057-3067.2004
Hondares E et al. Thermogenic activation induces FGF21 expression and release in brown adipose tissue. J Biol Chem 286:12983-90 (2011) doi:10.1074/jbc.M110.215889
Yao L et al. Cold-Inducible SIRT6 Regulates Thermogenesis of Brown and Beige Fat. Cell Rep 20:641-654 (2017) doi:10.1016/j.celrep.2017.06.069
Klingenberg M. UCP1 - A sophisticated energy valve. Biochimie 134:19-27 (2017) doi:10.1016/j.biochi.2016.10.012
Bertholet AM and Kirichok Y. UCP1: A transporter for H(+) and fatty acid anions. Biochimie 134:28-34 (2017) doi:10.1016/j.biochi.2016.10.013
Betz MJ and Enerback S. Targeting thermogenesis in brown fat and muscle to treat obesity and metabolic disease. Nat Rev Endocrinol 14:77-87 (2018) doi:10.1038/nrendo.2017.132
Tseng YH et al. Cellular bioenergetics as a target for obesity therapy. Nat Rev Drug Discov 9:465-82 (2010) doi:10.1038/nrd3138
Fenzl A and Kiefer FW. Brown adipose tissue and thermogenesis. Horm Mol Biol Clin Investig 19:25-37 (2014) doi:10.1515/hmbci-2014-0022
Minard AY et al. mTORC1 Is a Major Regulatory Node in the FGF21 Signaling Network in Adipocytes. Cell Rep 17:29-36 (2016) doi:10.1016/j.celrep.2016.08.086
Fisher FM et al. FGF21 regulates PGC-1alpha and browning of white adipose tissues in adaptive thermogenesis. Genes Dev 26:271-81 (2012) doi:10.1101/gad.177857.111
Zois NE et al. Natriuretic peptides in cardiometabolic regulation and disease. Nat Rev Cardiol 11:403-12 (2014) doi:10.1038/nrcardio.2014.64
Indiveri C et al. The mitochondrial carnitine/acylcarnitine carrier: function, structure and physiopathology. Mol Aspects Med 32:223-33 (2011) doi:10.1016/j.mam.2011.10.008
McCoin CS et al. Acylcarnitines--old actors auditioning for new roles in metabolic physiology. Nat Rev Endocrinol 11:617-25 (2015) doi:10.1038/nrendo.2015.129
Ohtomo T et al. Chronic high-fat feeding impairs adaptive induction of mitochondrial fatty acid combustion-associated proteins in brown adipose tissue of mice. Biochem Biophys Rep 10:32-38 (2017) doi:10.1016/j.bbrep.2017.02.002
PubMed ids linked to this entry: 15024092, 15545214, 15964803, 20514071, 20935662, 21317437, 22020112, 22302939, 24100998, 24820868, 24872083, 25154875, 25390014, 25578880, 25948511, 26201764, 26271143, 26303601, 26482876, 27045525, 27251423, 27264172, 27681418, 27693079, 27794497, 27984203, 28448947, 28723567, 28955734, 29052591
